# virginiamycin B lyase
KEGG ortholog K18235
Symbol: vgb
EC: 4.2.99.-

## Genes in model organisms
- Pseudomonas aeruginosa PAO1: PA0468
- Synechocystis sp. PCC 6803: virginiamycin B hydrolase
